Proposed vulnibactin biosynthesis pathway in V
Molecular characterization of vulnibactin biosynthesis in Vibrio vulnificus indicates the existence of an alternative siderophore. Wenzhi Tan, et al. Front Microbiol. 2014;5:1. PMC3900857, F6

Proposed vulnibactin biosynthesis pathway in V. vulnificus. 2, 3-DHBA and SA are synthesized from the common precursor chorismate and are activated by AMP ligases encoded by VV2_0836 and VV2_0840 for siderophore assembly. In presence of iron and hydroxyl radicals SA can be non-enzymatically converted to 2, 3-DHBA (dashed arrow) that then may be routed to synthesis of a yet unidentified siderophore composed solely of 2, 3-DHBA. Question marks (?) represent the fact that identity of the reaction or the alternate siderophore is yet to be established.
